Actl6b (MGI:MGI:1933548)
Organism: Mus musculus
Type: Gene Ontology causal activity model

Annotated activities:
- Actl6b acts causally upstream of or within chromatin organization [PMID 12437990]
- Actl6b has protein binding; input Smarca4 [PMID 12368262]
- Actl6b has protein binding; input Smarca2 [PMID 12368262]
Other statements:
- Actl6b (located in nucleus) [PMID 12368262]
- Actl6b (part of SWI/SNF complex) [PMID 12437990]
- Actl6b (part of SWI/SNF superfamily-type complex (part of head)) [PMID 24335282]
- Actl6b (part of SWI/SNF superfamily-type complex (part of trunk)) [PMID 24335282]
- Actl6b (part of SWI/SNF superfamily-type complex) [PMID 12368262]
- Actl6b (part of nBAF complex) [PMID 23785148]